Pathway figure: Dopamine-induced interactions of female mouse hypothalamic proteins with progestin receptor-A in the absence of hormone
Paper: Dopamine-induced interactions of female mouse hypothalamic proteins with progestin receptor-A in the absence of hormone. Kalpana D. Acharya, et al. J Neuroendocrinol. ;32(10):e12904-e12904. PMC7591852, F3
Automatic matches of the figure's words to Homo sapiens gene names (unchecked): ME1, TXNRD1, PRDX1, PRDX5, PFKM, LDHA, PRDX2, PGM1, PRDX6, FH, PKM, PCSK1N, MDH2, PDHB, DLAT, MDH1, IDH3A, ACO2, DLD
Automatic matches of the figure's words to Mus musculus gene names (unchecked): Me1, Txnrd1, Prdx1, Prdx5, Pfkm, Ldha, Prdx2, Pgm1, Ldhb, fh, Pkm, Pcsk1n, Mdh2, Pdhb, Dlat, Mdh1, Idh3a, Aco2, Dld

Caption: Ingenuity Pathway Analysis (IPA) network shows proteins involved in cellular and energy metabolism that associate with unliganded GST-PRA in an SKF-dependent manner. Proteins shaded in blue were identified in the present study, while those in white were added to the network based on curated relationships in the IPA database.—— :direct interaction; ┈┈ : indirect interaction; ACO2: Aconitate hydratase, mitochondrial; AMPK: 5′-AMP-activated protein kinase; CS: Citrate synthase; DLAT: Dihydrolipoyllysine-residue acetyltransferase component of pyruvate dehydrogenase complex, mitochondrial; DLD: Dihydrolipoyl dehydrogenase, mitochondrial; EGLN: Egl nine homolog; FH: Fumarate hydratase; IDH3A: Isocitrate dehydrogenase [NAD] subunit alpha, mitochondrial; LDH (A, B): L-lactate dehydrogenase (A, B); MDH1: Malate dehydrogenase, cytoplasmic; MDH2: Malate dehydrogenase, mitochondrial; ME1: NADP-dependent malic enzyme; PCSK1N: ProSAAS; PDHB: Pyruvate dehydrogenase E1 component subunit beta, mitochondrial; PFKM: ATP-dependent 6-phosphofructokinase, muscle type; PFKP: ATP-dependent 6-phosphofructokinase, platelet type; PGD: 6-phosphogluconate dehydrogenase, decarboxylating; PGM1: Phosphoglucomutase-1; PI3K: Phosphatidylinositol 3-kinase; PKM: Pyruvate kinase PKM; PRDX (1,2,5,6): Peroxiredoxin (1,2,5,6); Srebp: Sterol regulatory element-binding protein; T3-TR-RXR: T3-Thyroid hormone receptor-Retinoid-X receptor; TXNRD1: Thioredoxin reductase 1, cytoplasmic
